# probable chemotaxis transducer (PA4633)

Organism: Pseudomonas aeruginosa PAO1
Location: Cytoplasmic Membrane
General function: signal transduction
Specific function: signal transducer activity

## Gene Ontology
Component: integral component of membrane; membrane
Function: signal transducer activity
Process: signal transduction